# golgi apparatus
Organism: Homo sapiens
Source: LOCATE, location

Members (671):
A4GALT, A4GNT, ABCA5, ABCA7, ABCB6, ABCG1, ABO, ACER2, ACER3, ACRV1, ACTB, ADAM10, ADAM12, ADAM19, ADAMTS1, AGAP2, AKAP9, AKR7A2, ALG6, ALS2, AMBN, ANXA4, AP1AR, AP1B1, AP1G1, AP1G2, AP1M1, AP1M2, AP1S1, AP1S2, AP1S3, AP2A1, AP3B1, AP3B2, AP3D1, AP3M2, AP3S1, AP3S2, AP4B1, AP4E1, AP4M1, AP4S1, APAF1, APBA2, APBA3, APBB1, APC2, APH1A, APLP1, APP
APPBP2, AQP4, ARAP1, ARCN1, ARF1, ARF4, ARF5, ARF6, ARFGAP1, ARFGEF1, ARFGEF2, ARFIP1, ARHGAP4, ARHGDIG, ARL1, ARSL, ASAH2, ASAP2, ASGR2, ATF6, ATF6B, ATG9A, ATL1, ATP2C1, ATP5F1B, ATP6V0C, ATP6V1E1, ATP7A, ATP7B, B3GALNT2, B3GALT1, B3GALT2, B3GALT4, B3GALT6, B3GAT2, B3GAT3, B3GNT2, B3GNT3, B3GNT4, B3GNT5, B3GNT7, B4GALNT1, B4GALNT2, B4GALNT3, B4GALNT4, B4GALT1, B4GALT2, B4GALT3, B4GALT4, B4GALT5
B4GALT6, B4GALT7, B4GAT1, BACE1, BACE2, BCAP31, BDNF, BECN1, BEST1, BET1, BET1L, BGN, BICD1, BICD2, BIN3, BIRC6, BLZF1, BRMS1, BST2, BTBD19, C1QBP, CA2, CALU, CALY, CAMK1G, CAMKK2, CAMLG, CANX, CASP2, CAV1, CAV2, CAV3, CAVIN2, CBFA2T3, CBY1, CCDC91, CCNB2, CD14, CD1E, CD207, CD74, CD93, CD99L2, CDC23, CDIPT, CDK5, CEL, CELSR2, CERS1, CH25H
CHIC2, CHN2, CHST12, CHST2, CHST3, CHST4, CHST9, CIMAP1A, CLASP2, CLCC1, CLCN3, CLGN, CLIC5, CLINT1, CLN3, CLN8, CLSTN2, CLSTN3, CLTA, CLTB, CLTC, COG1, COG5, COG6, COG7, COMMD1, COPA, COPB1, COPB2, COPE, COPG1, COPG2, COPZ2, CORO7, COX7A2L, CPD, CREG1, CRISPLD2, CSNK1D, CTSA, CTSD, CTSE, CTSG, CTSS, CUL3, CUX1, CXCL14, CYP2E1, CYTH1, CYTH2
DHCR24, DNAJA1, DNAJC30, DNASE1L2, DNASE1L3, DNM1L, DNMBP, DPM3, DRD3, DSE, DUOX2, DYNC1H1, DYNC2H1, DYNC2LI1, EEF1AKMT3, EHD4, EIF3E, EMID1, ENTPD4, ENTPD6, EPN1, EPN2, ERC1, ERGIC3, EXOC5, EXT1, EXT2, F2R, F2RL1, F5, F9, FAAH, FAIM2, FGD1, FGF22, FGFRL1, FGG, FIG4, FKRP, FKTN, FPR1, FTCD, FURIN, FUT10, FUT2, FUT3, FUT4, FUT6, FUT7, FUT8
FUT9, FXYD6, GABARAP, GAD1, GAK, GAL3ST1, GALNT1, GALNT10, GALNT12, GALNT14, GALNT15, GALNT17, GALNT3, GALNT6, GALNTL5, GANAB, GASK1B, GBF1, GCC2, GCNT1, GCNT2, GCNT3, GCNT4, GDI2, GGA1, GGA2, GGA3, GIMAP4, GIMAP5, GIMAP7, GIT2, GLCE, GLG1, GLIPR2, GNAI1, GNAL, GNAQ, GNAZ, GNPNAT1, GNPTG, GOLGA3, GOLGA4, GOLGA5, GOLGA6B, GOLGA7, GOLGA8A, GOLGA8B, GOLIM4, GOLM1, GOLPH3
GOPC, GORASP1, GORASP2, GOSR1, GOSR2, GPER1, GPR143, GPR85, GPRC5C, GPS1, GRB14, GRK4, GUSB, HEXB, HIP1, HLA-DMA, HLA-DOB, HLA-DRA, HOMER3, HOOK3, HPSE, HRAS, HS3ST6, HS6ST1, HS6ST3, HSPA4, HSPD1, HTT, ICA1, IGSF1, IL15, IL15RA, INHA, INPP5K, INTS7, ITGB1BP2, ITM2C, ITSN1, KALRN, KCNH2, KCNIP3, KCNN1, KDELR2, KIF13A, KIF1C, KIF20A, KIF5A, KIFC3, LAMP1, LAMP2
LAPTM4B, LARGE1, LFNG, LIMK1, LMAN1, LMAN2, LMTK2, LST1, M6PR, MACF1, MAL, MAN1A1, MAN1A2, MAN1C1, MAN2A1, MAN2A2, MANEA, MAP4K2, MARCHF2, MARCHF4, MARCHF9, MBTPS1, MBTPS2, MCFD2, MEFV, MGAT1, MGAT2, MGAT3, MGAT4A, MGAT4D, MGAT5, MICA, MINK1, MME, MMP23B, MOB4, MPHOSPH9, MPIG6B, MSLN, MSMB, MSR1, MTA2, MTMR7, MTOR, MUC16, MUC2, MYO18A, MYO6, NAGPA, NAPA
NAPG, NASP, NBEA, NCS1, NDFIP1, NDRG2, NDRG4, NDST1, NDST3, NECAB3, NEDD9, NMNAT2, NOS3, NOSTRIN, NOTCH2, NPEPPS, NPEPPSL1, NRAS, NRSN2, NSDHL, NSF, NSFL1C, NSG1, NSG2, NTRK1, NUCB1, NUMB, OCRL, OLFM3, OPALIN, OSBPL2, OSBPL3, OTOR, P3H2, PACS1, PAK4, PAM, PAM16, PARM1, PCSK5, PDE4DIP, PEMT, PERP, PI4K2A, PI4K2B, PI4KA, PI4KB, PICALM, PICK1, PIK3C2G
PIP5K1A, PJA2, PKMYT1, PKN3, PLA2G12A, PLA2G5, PLD1, PLD2, PLEKHA3, PLEKHA8, PLK3, PLOD3, PMEL, PNKD, POFUT2, PPIB, PRDX4, PRKACA, PRKCE, PRKD1, PRKG1, PRKN, PSEN1, PSEN2, PSENEN, PSKH1, PTGFRN, PTN, PTPRR, PXN, QSOX1, RAB11A, RAB11B, RAB11FIP3, RAB1A, RAB1B, RAB22A, RAB24, RAB29, RAB2A, RAB2B, RAB33B, RAB36, RAB6A, RAB6B, RAB6C, RAB9A, RAMP1, RAPSN, RASGRP1
RASGRP3, RASIP1, RBFOX1, RELN, RFNG, RGL4, RHOB, RHOQ, RND2, RND3, RNF128, RNF144B, ROCK1, RPGR, RSAD2, RTN3, SACM1L, SAR1B, SCAMP1, SCAMP3, SCAMP5, SCAP, SCARA3, SCFD1, SCG3, SCRG1, SCYL3, SDCBP, SDF4, SEC14L1, SEC14L3, SEC14L4, SEC22A, SEC22B, SEC23B, SEC23IP, SEC31A, SEC61A1, SEC61G, SECTM1, SELENBP1, SFTPB, SGMS1, SGMS2, SLC2A13, SLC30A5, SLC30A6, SLC30A7, SLC31A1, SLC35A2
SLC35A3, SLC35A5, SLC35C1, SLC35D2, SLC35G2, SLC39A1, SLC4A2, SLC51B, SLC6A4, SLC9A7, SLC9A8, SMPD3, SNAP23, SNAP29, SNAPIN, SNX18, SNX6, SORT1, SPAST, SPG21, SPIRE1, SREBF1, SREBF2, SRGN, SSPN, ST3GAL1, ST3GAL2, ST3GAL3, ST3GAL4, ST3GAL5, ST3GAL6, ST6GAL1, ST6GALNAC1, ST8SIA1, ST8SIA2, ST8SIA3, ST8SIA4, ST8SIA5, ST8SIA6, STAB1, STEAP2, STK16, STK26, STMN2, STMN4, STX16, STX18, STX5, STX6, STX8
STYK1, SYNE1, SYNPR, SYNRG, SYPL1, SYT13, TAPBP, TGOLN2, TMED10, TMEM130, TMEM132A, TMEM168, TMEM187, TMEM43, TMEM50B, TMF1, TNFRSF17, TNFRSF1A, TNFSF13, TNKS, TPST1, TPTE, TPTE2, TRADD, TRAPPC1, TRAPPC10, TRAPPC2, TRAPPC2B, TRAPPC4, TRAPPC8, TRIM23, TSC2, TSG101, TSHR, TSNAX, TSNAXIP1, TXNDC12, TXNDC5, TYRP1, UBIAD1, UGCG, UGGT1, ULK1, USF3, USO1, UTP4, UXS1, VAMP2, VAMP7, VCPIP1
VHL, VOPP1, VPS29, VPS33A, VPS35, VPS45, VPS54, VTI1B, VWF, WWOX, YIF1A, YIPF1, YIPF2, YKT6, YWHAE, YWHAG, ZDHHC17, ZDHHC3, ZFYVE1, ZMPSTE24, ZNRF1